KSS1 (SGD:S000003272)
GO-CAM causal activity model. Organism: Saccharomyces cerevisiae S288C.

Annotated activities:
- KSS1 has MAP kinase activity; input FUS3; part of response to pheromone triggering conjugation with cellular fusion [direct assay: PMID 8668180]
- KSS1 has MAP kinase activity; input DIG1; part of response to pheromone triggering conjugation with cellular fusion [direct assay: PMID 8918885]
- KSS1 acts in signal transduction involved in filamentous growth [mutant phenotype: PMID 9393860]
- KSS1 acts in invasive growth in response to glucose limitation [mutant phenotype: PMID 8001818]
- KSS1 acts in positive regulation of division septum assembly [genetic interaction: PMID 27400980]
- KSS1 has protein kinase activity [high throughput direct assay: PMID 16319894]
Other statements:
- KSS1 (located in cellular bud neck) [direct assay: PMID 27400980]
- KSS1 (located in nucleus) [direct assay: PMID 18417610]
- KSS1 (located in nucleus) [direct assay: PMID 7579701]